2-Dehydro-D-galactonate (cpd02122) in ModelSEED biochemistry

formula C6H9O7, charge -1, mass 193.0; SMILES O=C([O-])C(=O)[C@@H](O)[C@@H](O)[C@H](O)CO; InChIKey VBUYCZFBVCCYFD-UZBSEBFBSA-M

KEGG C03342

Formed in:
- NADP + L-Idonate <=> NADPH + H+ + 2-Dehydro-D-galactonate (rxn15834, EC 1.1.1.215)
Consumed in:
- NADP + 2-Dehydro-D-galactonate <=> NADPH + H+ + 2,5-diketo-D-gluconate (rxn15833, EC 1.1.1.274)